Organism: Streptomyces akiyoshiensis

Sub-pathway: (S)-tetrahydrodipicolinate from L-aspartate
Step 2 of 4: Aspartate-semialdehyde dehydrogenase, gene asd, UniProt Q53612, EC 1.2.1.11
  L-aspartate 4-semialdehyde + phosphate + NADP(+) = 4-phospho-L-aspartate + NADPH + H(+) [RHEA:24284]
  Function: Catalyzes the NADPH-dependent formation of L-aspartate-semialdehyde (L-ASA) by the reductive dephosphorylation of L-aspartyl-4-phosphate.
  Evidence for the pathway: by sequence model

Pathway: L-lysine biosynthesis via DAP pathway (amino-acid biosynthesis) in Streptomyces akiyoshiensis.
